Regulated entity: GSK3B
Type: protein
Organism: Homo sapiens
Identifier: P49841
Protein name: Glycogen synthase kinase-3 beta

Curated causal relations that act on it:
1. LRP6 (Low-density lipoprotein receptor-related protein 6) up-regulates the activity of GSK3B (indirect).
  Evidence (PMID 15229249): We speculate that DKK1 produced by βAP-treated neurons suppresses the canonical Wnt signaling pathway by interacting with LRP5/6 and therefore facilitates GSK3β activation.
2. WNT5A (Protein Wnt-5a) up-regulates GSK3B (indirect).
  Evidence (PMID 21078818; Homo sapiens): We demonstrate here that prototype canonical wnt3a and noncanonical wnt5a ligands specifically trigger completely unrelated endogenous coreceptors-lrp5/6 and ror1/2, respectively-through a common mechanism that involves their wnt-dependent coupling to the frizzled (fzd) coreceptor and recruitment of shared components, including dishevelled (dvl), axin, and glycogen synthase kinase 3 (gsk3)
3. AXIN2 (Axin-2) up-regulates the activity of GSK3B by binding; target in GSK3B/Axin/APC.
  Evidence (PMID 10911903; Homo sapiens, brain, kidney, lung): It has been found that a multiprotein complex assembled by the cytoplasmic component conductin induces degradation of cytoplasmic beta-catenin. The complex includes apc, the serine/threonine kinase gsk3 beta, and beta-catenin, which bind to conductin at distinct domains.
4. CSNK1A1 (Casein kinase I isoform alpha) up-regulates the activity of GSK3B by binding; target in GSK3B/Axin/APC.
  Evidence (PMID 19293931; Homo sapiens): In the absence of secreted wnt ligands, cytosolic beta-catenin is phosphorylated at ser45 by the priming kinase casein kinase 1 (ck1). Consequently, glycogen synthase kinase 3 (gsk3), in complex with axin and adenomatous polyposis coli (apc), phosphorylates beta-catenin at thr41, ser37, and ser33 apc cooperates with axin to promote the phosphorylation of b-catenin by gsk3 [which requires priming phosphorylation by casein kinase 1, alpha-isoform (ck1alpha)]
  Evidence (PMID 22083140; Homo sapiens): In the absence of secreted wnt ligands, cytosolic beta-catenin is phosphorylated at ser45 by the priming kinase casein kinase 1 (ck1). Consequently, glycogen synthase kinase 3 (gsk3), in complex with axin and adenomatous polyposis coli (apc), phosphorylates beta-catenin at thr41, ser37, and ser33 apc cooperates with axin to promote the phosphorylation of b-catenin by gsk3 [which requires priming phosphorylation by casein kinase 1, alpha-isoform (ck1alpha)]
5. DAB2IP (Disabled homolog 2-interacting protein) up-regulates the activity of GSK3B by binding.
  Evidence (PMID 20080667; Homo sapiens, HEK-293 cell): DAB2IP activates GSK-3β and antagonizes Wnt-mediated EMT. GSK-3β appears to directly associate with DAB2IP. Because DAB2IP is not a phosphatase, the mechanism of GSK-3β activation by DAB2IP is likely mediated by a separate phosphatase associated within this complex. PP2A is critical for DAB2IP-mediated GSK-3β activation and MET responses.
6. FRAT1 (Proto-oncogene FRAT1) up-regulates GSK3B by binding; target in GSK3B/Axin/APC.
  Evidence (PMID 9635432; Homo sapiens): The frat family consists of three members: frat-1, -2, and -3. It has been shown that different sites of frat-1 interact with gsk-3 and dvl-1 and that wnt-1 disintegrates the complex formation of frat-1, dvl-1, and axin, resulting in the activation of the wnt signaling pathway
7. CAPN1 (Calpain-1 catalytic subunit) up-regulates the activity of GSK3B by cleavage.
  Evidence (PMID 25969760; Homo sapiens, Alzheimer disease specific cell type): Thus, it has been shown that calpain cleaves the inhibitory domain of GSK3 generating two fragments of 40 and 30 kDa. This cleavage enhanced activity of the kinase
8. CAPN2 (Calpain-2 catalytic subunit) up-regulates the activity of GSK3B by cleavage.
  Evidence (PMID 25969760; Homo sapiens, Alzheimer disease specific cell type): Thus, it has been shown that calpain cleaves the inhibitory domain of GSK3 generating two fragments of 40 and 30 kDa. This cleavage enhanced activity of the kinase
9. CAPN3 (Calpain-3) up-regulates the activity of GSK3B by cleavage.
  Evidence (PMID 25969760; Homo sapiens): Thus, it has been shown that calpain cleaves the inhibitory domain of GSK3 generating two fragments of 40 and 30 kDa. This cleavage enhanced activity of the kinase
10. PP1 (protein family: PPP1CC, PPP1CA, PPP1CB) up-regulates the activity of GSK3B by dephosphorylation at Ser9 (SGRPRTTsFAESCKP).
  Evidence (PMID 26088133): Anchored PP1 may relieve PKA-mediated inhibition of GSK3beta by dephosphorylating Ser-9, providing bi-directional control of AKAP220 complex formation in response to cAMP.
11. PP2Ca_R1A_Bd (complex: PPP2R1A, PPP2CA, PPP2R2B) up-regulates the activity of GSK3B by dephosphorylation at Ser9 (SGRPRTTsFAESCKP).
  Evidence (PMID 20080667; Homo sapiens, HEK-293 cell): DAB2IP interacts via its C2 domain with GSK3β, recruiting phosphatase PP2A for S9 de-phosphorylation and leading to GSK3β activation.
12. ALK (ALK tyrosine kinase receptor) up-regulates the activity of GSK3B by phosphorylation.
  Evidence (PMID 33479180; Homo sapiens): It has been reported that Alk phosphorylates and activates Gsk3beta in mouse neural crest explants and neuroblastoma cell lines. Therefore, we tested whether Alk indeed phosphorylates Y279-GSK3β in stomach epithelial cells.
13. GSK3B (Glycogen synthase kinase-3 beta) up-regulates the activity of GSK3B by phosphorylation at Tyr216 (RGEPNVSyICSRYYR).
  Evidence (PMID 14570592; Homo sapiens, HEK-293 cell): However, in the present study, we clearly demonstrate that GSK3_ is capable of catalysing the autophosphorylation of Tyr216 in vitro.
  Evidence (PMID 20331603; Homo sapiens): Phosphorylation of the residue Tyrosine in 216 position results in the constitutive activity of GSK-3beta and believed to be important target for signal transduction.
14. MAP2K1 (Dual specificity mitogen-activated protein kinase kinase 1) up-regulates the activity of GSK3B by phosphorylation at Tyr216 (RGEPNVSyICSRYYR).
  Evidence (PMID 15020233; Homo sapiens, skin): In vitro kinase assay was carried out using a recombinant human active mek1 and we found that gsk-3beta was phosphorylated on tyr(216) by this kinase in a dose- and time-dependent manner. Further, the pretreatment of fibroblasts with u0126 inhibited serum-induced nuclear translocation of gsk-3beta. These results suggested that mek1/2 induces tyrosine phosphorylation of gsk-3beta and this cellular event might induce nuclear translocation of gsk-3beta.
15. MEK1/2 (protein family: MAP2K2, MAP2K1) up-regulates the activity of GSK3B by phosphorylation at Tyr216 (RGEPNVSyICSRYYR).
  Evidence (PMID 15020233; Homo sapiens, skin): In vitro kinase assay was carried out using a recombinant human active mek1 and we found that gsk-3beta was phosphorylated on tyr(216) by this kinase in a dose- and time-dependent manner. Further, the pretreatment of fibroblasts with u0126 inhibited serum-induced nuclear translocation of gsk-3beta. These results suggested that mek1/2 induces tyrosine phosphorylation of gsk-3beta and this cellular event might induce nuclear translocation of gsk-3beta.
16. MET (Hepatocyte growth factor receptor) up-regulates the activity of GSK3B by phosphorylation at Tyr56 (DRPQEVSyTDTKVIG).
  Evidence (PMID 30711629; Homo sapiens, HEP-3B cell): MET phosphorylated and activated GSK3B at tyrosine 56, which decreased the expression of PDL1 by liver cancer cells.
17. PTK2 (Focal adhesion kinase 1) up-regulates the activity of GSK3B by phosphorylation.
  Evidence (PMID 25472995; Homo sapiens): Inhibition of FAK by its small molecule inhibitor attenuated IL-33-induced tyrosine 216 phosphorylation of GSK3beta in a both time- and dose dependent manner (XREF_FIG). The current study indicates that FAK activated GSK3beta modulates ST2L internalization and signaling.
18. AMER1 (APC membrane recruitment protein 1) up-regulates the activity of GSK3B by relocalization; target in GSK3B/Axin/APC.
  Evidence (PMID 21304492; Homo sapiens, HEK-293 cell): Amer1 binds ck1gamma, recruits axin and gsk3beta to the plasma membrane and promotes complex formation between axin and lrp6.
19. AKT1 (RAC-alpha serine/threonine-protein kinase) down-regulates the activity of GSK3B.
  Evidence (PMID 15829723; Homo sapiens, skeletal muscle): GSK-3beta activity can be inhibited by Akt phosphorylation (12), which may provide a mechanism for Akt to promote muscle growth through inhibition of the negative regulator GSK-3beta.
20. INS (Insulin) down-regulates GSK3B (indirect).
  Evidence (PMID 8250835; Homo sapiens, muscle, skeletal muscle): The results suggest that ser-9 phosphorylation underlies the reported gsk3 beta inhibition by insulin and that gsk3 may represent a point of convergence of two major growth-factor-stimulated protein kinase cascades.
21. MACF1 (Microtubule-actin cross-linking factor 1, isoforms 1/2/3/4/5) down-regulates GSK3B (indirect).
  Evidence (PMID 16815997; Homo sapiens, neuron): In the absence of wnt, macf1 associated with a complex that contained axin, betBeta-catenin, gsk3beta, and apc. Upon wnt stimulation, macf1 appeared to be involved in the translocation and subsequent binding of the axin complex to lrp6 at the cell membrane. Macf1 is involved in the translocation of the complex containing axin, Beta-catenin, and gsk3_ but not apc from the cytosol to the cell membrane, where axin and macf1 bind to lrp-5/6. Subsequently, gsk3_ is inactivated by phosphorylation, axin is degraded, and Beta-catenin is released and enters the nucleus, where it can activate the wnt-responsive genes.
22. PTGS2 (Prostaglandin G/H synthase 2) down-regulates GSK3B (indirect).
  Evidence (PMID 16293724; Homo sapiens, colonic cancer cell): We show that pge2 stimulates colon cancer cell growth through its heterotrimeric guanine nucleotide-binding protein (g protein)coupled receptor, ep2, by a signaling route that involves the activation of phosphoinositide 3-kinase and the protein kinase akt by free g protein bg subunits and the direct association of the g protein as subunit with the regulator of g protein signaling (rgs) domain of axin. This leads to the inactivation and release of glycogen synthase kinase 3b from its complex with axin, thereby relieving the inhibitory phosphorylation of b-catenin and activating its signaling pathway.
23. STK11 (Serine/threonine-protein kinase STK11) down-regulates GSK3B (indirect).
  Evidence (PMID 14657655; Homo sapiens): Phospho-gsk3b-specific antibodies also revolved that lkb1 regulates gsk3b phosphorylation at a known inhibitory site, serine-9. This localized phosphorylation is cdc42 and pkc-zeta-dependent.
24. AKAP11 (A-kinase anchor protein 11) down-regulates the activity of GSK3B by binding; regulator modified by phosphorylation:Thr1136.
  Evidence (PMID 26088133; Homo sapiens, HEK-293 cell): A-kinase anchoring protein 220 (AKAP220) is a multivalent anchoring protein that can sequester a variety of signal transduction enzymes. These include protein kinase A (PKA) and glycogen synthase kinase 3beta (GSK3beta). Using a combination of molecular and cellular approaches we show that GSK3beta phosphorylation of Thr-1132 on AKAP220 initiates recruitment of this kinase into the enzyme scaffold. We also find that AKAP220 anchors GSK3beta and its substrate beta-catenin in membrane ruffles.
25. CDC42 (Cell division control protein 42 homolog) down-regulates GSK3B by binding.
  Evidence (PMID 14657655; Homo sapiens): Phospho-gsk3b-specific antibodies also revolved that lkb1 regulates gsk3b phosphorylation at a known inhibitory site, serine-9. This localized phosphorylation is cdc42 and pkc-zeta-dependent.
26. DVL1 (Segment polarity protein dishevelled homolog DVL-1) down-regulates the activity of GSK3B by binding; target in GSK3B/Axin/APC.
  Evidence (PMID 20837657; Homo sapiens): In canonical wnt signaling, dsh phosphorylation inhibits the apcaxingsk3 complex, leading to beta-catenin stabilization.
27. FRAT2 (GSK-3-binding protein FRAT2) down-regulates the activity of GSK3B by binding.
  Evidence (PMID 11738041; in vitro): The structure of phosphorylated GSK-3beta complexed with a peptide, FRATtide, that inhibits beta-catenin phosphorylation.
28. 3-(3-oxo-1H-indol-2-ylidene)-1H-indol-2-one (chemical) down-regulates GSK3B by chemical inhibition.
  Evidence (Other; Homo sapiens; Selleck)
29. 3-(9-Fluoro-2-(piperidine-1-carbonyl)-1,2,3,4-tetrahydro-[1,4]diazepino[6,7,1-hi]indol-7-yl)-4-(imidazo[1,2-a]pyridin-3-yl)-1H-pyrrole-2,5-dione (chemical) down-regulates the activity of GSK3B by chemical inhibition.
  Evidence (PMID 31562256; Homo sapiens, pancreatic cell line): Indeed, we demonstrated that the selective GSK3 inhibitor LY2090314 significantly reduced cell proliferation in control pancreatic cancer cell lines
30. 3-[[6-(3-aminophenyl)-7H-pyrrolo[2,3-d]pyrimidin-4-yl]oxy]phenol (chemical) down-regulates GSK3B by chemical inhibition.
  Evidence (Other; Homo sapiens; Selleck)
31. CHIR 99021 (chemical) down-regulates GSK3B by chemical inhibition.
  Evidence (Other; Homo sapiens; Selleck)
32. CHIR-98014 (chemical) down-regulates GSK3B by chemical inhibition.
  Evidence (Other; Homo sapiens; Selleck)
33. AKT (protein family: AKT1, AKT2, AKT3) down-regulates the activity of GSK3B by phosphorylation at Ser9 (SGRPRTTsFAESCKP).
  Evidence (PMID 16293724; Homo sapiens, HEK-293T cell): Free Gbg subunits liberated upon Gas activation,directly stimulate the activity of PI3K and Akt, leading to phosphorylation and inactivation of GSK-3b. Ultimately, these processes result in the stabilization and nuclear translocation of b-catenin, thereby stimulating LEF and b-catenin–dependent gene expression and the aberrant growth of colon cancer cells.
  Evidence (PMID 23552696; Homo sapiens): Active AKT, a common mediator of cell survival signals induced by radiation through multiple intracellular signaling pathways,11, 12 suppresses apoptosis. AKT positively regulates cyclin D1 expression through inactivation of glycogen synthase kinase 3_ (GSK3_). The AKT-mediated phosphorylation of glycogen synthase kinase 3_ on serine9 decreases its kinase activity for Thr286 of cyclin D1, which inhibits the nuclear export and the cytoplasmic proteasomal degradation of cyclin D1
  Evidence (PMID 9373175; Homo sapiens, HEK-293 cell): Evidence that the inhibition of glycogen synthase kinase-3_ by IGF-1 is mediated by PDK1/PKB-induced phosphorylation of Ser-9
34. AKT (protein family: AKT1, AKT2, AKT3) down-regulates GSK3B by phosphorylation.
  Evidence (PMID 28712664): AKT phosphorylates and inhibits GSK3 in addition to many other substrates including TSC2, FOXO proteins, TBC1D4.
35. AKT1 (RAC-alpha serine/threonine-protein kinase) down-regulates the activity of GSK3B by phosphorylation at Ser9 (SGRPRTTsFAESCKP).
  Evidence (PMID 23552696; Homo sapiens): Active AKT, a common mediator of cell survival signals induced by radiation through multiple intracellular signaling pathways,11, 12 suppresses apoptosis. AKT positively regulates cyclin D1 expression through inactivation of glycogen synthase kinase 3beta (GSK3B). The AKT-mediated phosphorylation of glycogen synthase kinase 3b on serine9 decreases its kinase activity for Thr286 of cyclin D1, which inhibits the nuclear export and the cytoplasmic proteasomal degradation of cyclin D1
  Evidence (PMID 9373175; Homo sapiens, HEK-293 cell): Evidence that the inhibition of glycogen synthase kinase-3beta by IGF-1 is mediated by PDK1/PKB-induced phosphorylation of Ser-9
36. AKT2 (RAC-beta serine/threonine-protein kinase) down-regulates the activity of GSK3B by phosphorylation at Ser9 (SGRPRTTsFAESCKP); target in GSK3B/Axin/APC.
  Evidence (PMID 23552696; Homo sapiens): Active AKT, a common mediator of cell survival signals induced by radiation through multiple intracellular signaling pathways,11, 12 suppresses apoptosis. AKT positively regulates cyclin D1 expression through inactivation of glycogen synthase kinase 3_ (GSK3_). The AKT-mediated phosphorylation of glycogen synthase kinase 3_ on serine9 decreases its kinase activity for Thr286 of cyclin D1, which inhibits the nuclear export and the cytoplasmic proteasomal degradation of cyclin D1
  Evidence (PMID 16293724; Homo sapiens, colonic cancer cell): We show that PGE2 stimulates colon cancer cell growth through its heterotrimeric guanine nucleotide-binding protein (G protein)-coupled receptor, EP2, by a signaling route that involves the activation of phosphoinositide 3-kinase and the protein kinase Akt by free G protein betagamma subunits and the direct association of the G protein alphas subunit with the regulator of G protein signaling (RGS) domain of axin. This leads to the inactivation and release of glycogen synthase kinase 3beta from its complex with axin, thereby relieving the inhibitory phosphorylation of beta-catenin and activating its signaling pathway.
37. AKT3 (RAC-gamma serine/threonine-protein kinase) down-regulates the activity of GSK3B by phosphorylation at Ser9 (SGRPRTTsFAESCKP).
  Evidence (PMID 23552696; Homo sapiens): Active AKT, a common mediator of cell survival signals induced by radiation through multiple intracellular signaling pathways,11, 12 suppresses apoptosis. AKT positively regulates cyclin D1 expression through inactivation of glycogen synthase kinase 3_ (GSK3_). The AKT-mediated phosphorylation of glycogen synthase kinase 3_ on serine9 decreases its kinase activity for Thr286 of cyclin D1, which inhibits the nuclear export and the cytoplasmic proteasomal degradation of cyclin D1
38. AURKA (Aurora kinase A) down-regulates the activity of GSK3B by phosphorylation at Ser9 (SGRPRTTsFAESCKP).
  Evidence (PMID 19060929; Homo sapiens): The recombinant human AURKA protein phosphorylated the GSK-3beta protein at Ser 9 in a concentration-dependent manner, in vitro.
39. CAMK4 (Calcium/calmodulin-dependent protein kinase type IV) down-regulates the activity of GSK3B by phosphorylation at Ser9 (SGRPRTTsFAESCKP).
  Evidence (PMID 32531122; Homo sapiens): CAMK4 phosphorylates GSK3β at serine 9, which leads to its inactivation. xref Accordingly, we examined the levels of phosphorylated GSK3β at serine 9 (pGSK3β-ser9) in podocytes exposed to IgG from TG patients and calculated the ratio of pGSK3β-ser9 to total GSK3β.
40. ERK1/2 (protein family: MAPK3, MAPK1) down-regulates the activity of GSK3B by phosphorylation at Ser9 (SGRPRTTsFAESCKP).
  Evidence (PMID 28646232; Mus musculus, MEF cell): We demonstrate that insulin-mediated activation of ERK1/2 results in phosphorylation of GSK3β at S9 independently of Akt/mTORC1 activity in Tsc2 null mouse embryonic fibroblasts. In addition, we show that inhibition of ERK1/2 rescues GSK3β activity and restores protein synthesis in Tsc2 −/− MEFs to normal levels
41. Gbeta (protein family: GNB5, GNB3, GNB1, GNB2, GNB4) down-regulates GSK3B by phosphorylation.
  Evidence (PMID 16039586; Homo sapiens, breast cancer cell, kidney cancer cell; inferred from 70% family members): Erk, which is activated by hbx, associates with gsk-3beta through a docking motif ((291)fkfp) of gsk-3beta and phosphorylates gsk-3beta at the (43)thr residue, which primes gsk-3beta for its subsequent phosphorylation at ser9 by p90rsk, resulting in inactivation of gsk-3beta and upregulation of beta-catenin.
42. ILK (Scaffold protein ILK) down-regulates the activity of GSK3B by phosphorylation at Ser9 (SGRPRTTsFAESCKP).
  Evidence (PMID 27683053; Homo sapiens): ILK can also directly phosphorylates GSK-3β at Ser 9, inactivate it, and lead to activation of some transcription factors [ ]. ILK knockdown activates GSK-3beta.
43. MAP4K5 (Mitogen-activated protein kinase kinase kinase kinase 5) down-regulates GSK3B by phosphorylation at Ser9 (SGRPRTTsFAESCKP).
  Evidence (PMID 16914735; Homo sapiens, B-lymphocyte): Gckr can phosphorylate an n-terminal recombinant fusion protein of gsk3_ and enhance the in vivo phosphorylation of gsk3_ on serine 9reduction of gckr expression inhibits wnt3a-induced phosphorylation of gsk3_ at serine 9 and decreases the accumulation of cytosolic _-catenin.
44. MAPK1 (Mitogen-activated protein kinase 1) down-regulates the activity of GSK3B by phosphorylation at Ser9 (SGRPRTTsFAESCKP).
  Evidence (PMID 28646232; Mus musculus, MEF cell): We demonstrate that insulin-mediated activation of ERK1/2 results in phosphorylation of GSK3β at S9 independently of Akt/mTORC1 activity in Tsc2 null mouse embryonic fibroblasts. In addition, we show that inhibition of ERK1/2 rescues GSK3β activity and restores protein synthesis in Tsc2 −/− MEFs to normal levels
45. MAPK1 (Mitogen-activated protein kinase 1) down-regulates GSK3B by phosphorylation at Thr43 (KVTTVVAtPGQGPDR).
  Evidence (PMID 16039586; Homo sapiens, breast cancer cell, kidney cancer cell): Erk, which is activated by hbx, associates with gsk-3beta through a docking motif ((291)fkfp) of gsk-3beta and phosphorylates gsk-3beta at the (43)thr residue, which primes gsk-3beta for its subsequent phosphorylation at ser9 by p90rsk, resulting in inactivation of gsk-3beta and upregulation of beta-catenin.
46. MAPK14 (Mitogen-activated protein kinase 14) down-regulates GSK3B by phosphorylation at Ser389 (ARIQAAAsTPTNATA).
  Evidence (PMID 18451303; Homo sapiens, brain): Here, we show that p38 mitogen-activated protein kinase (mapk) also inactivates gsk3beta by direct phosphorylation at its c terminus, and this inactivation can lead to an accumulation of beta-catenin.
  Evidence (PMID 17726008; Homo sapiens, brain): However p38alfa also inactivates gsk3b by direct phosphorilation of the c-terminal residue ser389. this non-canonicl p38 mapk-dependent phosphorilation of gsk3b seems to occur primarily in the brain and thymocytes.
47. MAPK3 (Mitogen-activated protein kinase 3) down-regulates GSK3B by phosphorylation at Thr43 (KVTTVVAtPGQGPDR).
  Evidence (PMID 16039586; Homo sapiens, breast cancer cell, kidney cancer cell): Erk, which is activated by hbx, associates with gsk-3beta through a docking motif ((291)fkfp) of gsk-3beta and phosphorylates gsk-3beta at the (43)thr residue, which primes gsk-3beta for its subsequent phosphorylation at ser9 by p90rsk, resulting in inactivation of gsk-3beta and upregulation of beta-catenin.
48. MAPK3 (Mitogen-activated protein kinase 3) down-regulates the activity of GSK3B by phosphorylation at Ser9 (SGRPRTTsFAESCKP).
  Evidence (PMID 28646232; Mus musculus, MEF cell): We demonstrate that insulin-mediated activation of ERK1/2 results in phosphorylation of GSK3β at S9 independently of Akt/mTORC1 activity in Tsc2 null mouse embryonic fibroblasts. In addition, we show that inhibition of ERK1/2 rescues GSK3β activity and restores protein synthesis in Tsc2 −/− MEFs to normal levels
49. PASK (PAS domain-containing serine/threonine-protein kinase) down-regulates the activity of GSK3B by phosphorylation.
  Evidence (PMID 23853095; Homo sapiens): In vitro, PASK directly phosphorylates GSK3β on its inactivating phosphorylation site Ser(9). We conclude that PASK phosphorylates and inactivates GSK3β, thereby preventing PDX-1 serine phosphorylation and alleviating GSK3β-mediated PDX-1 protein degradation in pancreatic β-cells.
50. PIK3CB (Phosphatidylinositol 4,5-bisphosphate 3-kinase catalytic subunit beta isoform) down-regulates the activity of GSK3B by phosphorylation at Ser9 (SGRPRTTsFAESCKP).
  Evidence (PMID 23504389; Homo sapiens): In our cultures, both p110alpha and p110beta phosphorylated GSK-3beta at Ser9 confirming previous data. Whereas p110alpha reduced the protein levels of the CDK2-inhibitor p27 Kip1, p110beta phosphorylated and inactivated GSK-3beta.
51. PKA (protein family: PRKACA, PRKACG, PRKACB) down-regulates the activity of GSK3B by phosphorylation at Ser9 (SGRPRTTsFAESCKP).
  Evidence (PMID 26088133): Interestingly, GSK3beta can be released from the multienzyme complex in response to PKA phosphorylation on serine 9, which suppresses GSK3beta activity.
52. PRKACA (cAMP-dependent protein kinase catalytic subunit alpha) down-regulates the activity of GSK3B by phosphorylation at Ser9 (SGRPRTTsFAESCKP).
  Evidence (PMID 19836308; Homo sapiens, T-lymphocyte): Gsk3 is different from most kinases in that it is constitutively partially active and the most common regulatory mechanism is inhibition by phosphorylation of ser21 in gsk3alpha or ser9 in gsk3beta. This inhibitory phosphorylation can be mediated by several kinases, such as akt/protein kinase b (pkb), protein kinase c (pkc) and protein kinase a (pka).
53. PRKCA (Protein kinase C alpha type) down-regulates GSK3B by phosphorylation at Ser9 (SGRPRTTsFAESCKP).
  Evidence (PMID 19836308; Homo sapiens, T-lymphocyte): Gsk3 is different from most kinases in that it is constitutively partially active and the most common regulatory mechanism is inhibition by phosphorylation of ser21 in gsk3_ or ser9 in gsk3_. This inhibitory phosphorylation can be mediated by several kinases, such as akt/protein kinase b (pkb), protein kinase c (pkc) and protein kinase a (pka).
54. PRKCD (Protein kinase C delta type) down-regulates the activity of GSK3B by phosphorylation.
  Evidence (PMID 29903018; Homo sapiens): In the TFEB activation pathway, activated PKCδ phosphorylates and inactivates GSK3β, leading to the reduced phosphorylation of TFEB at Ser134 and Ser138 residues; this reduced phosphorylation is critical for the cytoplasmic sequestration of TFEB. In the TFEB activation pathway, activated PKCdelta phosphorylates and inactivates GSK3beta, leading to the reduced phosphorylation of TFEB at Ser134 and Ser138 residues; this reduced phosphorylation is critical for the cytoplasmic sequestration of TFEB.
55. PRKCE (Protein kinase C epsilon type) down-regulates the activity of GSK3B by phosphorylation.
  Evidence (PMID 21660969; Homo sapiens): However, PKCepsilon and Akt can also phosphorylate GSK3beta directly.
56. PRKCH (Protein kinase C eta type) down-regulates GSK3B by phosphorylation at Ser9 (SGRPRTTsFAESCKP).
  Evidence (PMID 19836308; Homo sapiens): Gsk3 is different from most kinases in that it is constitutively partially active and the most common regulatory mechanism is inhibition by phosphorylation of ser21 in gsk3_ or ser9 in gsk3_. This inhibitory phosphorylation can be mediated by several kinases, such as akt/protein kinase b (pkb), protein kinase c (pkc) and protein kinase a (pka).
57. PRKCZ (Protein kinase C zeta type) down-regulates GSK3B by phosphorylation at Ser9 (SGRPRTTsFAESCKP).
  Evidence (PMID 14657655; Homo sapiens): Phospho-gsk3b-specific antibodies also revolved that lkb1 regulates gsk3b phosphorylation at a known inhibitory site, serine-9. This localized phosphorylation is cdc42 and pkc-zeta-dependent.
58. PRKG1 (cGMP-dependent protein kinase 1) down-regulates the activity of GSK3B by phosphorylation.
  Evidence (PMID 22131966; Homo sapiens): Moreover, PrkG1 inhibits GSK3β by binding and directly phosphorylating GSK3β at its serine-9 residue (Zhao et al., xref ). Moreover, PrkG1 inhibits GSK3beta by binding and directly phosphorylating GSK3beta at its serine 9 residue.
59. PRKG2 (cGMP-dependent protein kinase 2) down-regulates the activity of GSK3B by phosphorylation.
  Evidence (PMID 18551195; Homo sapiens): These data indicate that hypertrophic differentiation of growth plate chondrocytes during skeletal growth is promoted by phosphorylation and inactivation of GSK-3beta by cGKII.
60. RPS6K (protein family: RPS6KA5, RPS6KA4, RPS6KA3, RPS6KA2, RPS6KA1) down-regulates GSK3B by phosphorylation at Ser9 (SGRPRTTsFAESCKP).
  Evidence (PMID 11584304; Homo sapiens): S6k then phosphorylates the same serine residue on gsk3 that is targeted by pkb/akt (fig. 1), thereby inhibiting its activity.
61. RPS6KA1 (Ribosomal protein S6 kinase alpha-1) down-regulates GSK3B by phosphorylation at Ser9 (SGRPRTTsFAESCKP).
  Evidence (PMID 11584304; Homo sapiens): S6k then phosphorylates the same serine residue on gsk3 that is targeted by pkb/akt (fig. 1), thereby inhibiting its activity.
62. RPS6KA6 (Ribosomal protein S6 kinase alpha-6) down-regulates the activity of GSK3B by phosphorylation at Ser9 (SGRPRTTsFAESCKP).
  Evidence (PMID 32396532): Moreover, RSK4 stabilized Beta-catenin in the presence of GSK-3Beta WT but not RSK4 stabilizes Beta-catenin through phosphorylation of GSK-3Beta (Ser9) in ESCC cells GSK-3Beta S9A in ESCC cells, which was similar to overexpression of GSK3Beta S9D 
63. SGK3 (Serine/threonine-protein kinase Sgk3) down-regulates the activity of GSK3B by phosphorylation at Ser9 (SGRPRTTsFAESCKP).
  Evidence (PMID 12054501; Homo sapiens, HEK-293 cell): Human serum and glucocorticoid-inducible kinase-like kinase (SGKL) phosphorylates glycogen syntheses kinase 3 beta (GSK-3beta) at serine-9 through direct interaction
  Evidence (PMID 16543730; Homo sapiens, HEK-293 cell): Phosphorylation of GSK3 by PKB or SGK1 inhibits GSK3 activity estern blotting using an antibody specific for the PKB/SGK1 consensus phosphorylation site in GSK3a/beta (serine 21 and 9 respectively) revealed an increase in GSK3a/beta phosphorylation in human embryonic kidney 293 (HEK293) cells overexpressing wild type SGK1, constitutively active SGK1, but not catalytically inactive SGK1. The effect of SGK1 was mimicked by PKB and SGK3.
64. STK11 (Serine/threonine-protein kinase STK11) down-regulates the activity of GSK3B by phosphorylation.
  Evidence (PMID 21272562; Homo sapiens): In this regard, it was shown that LKB1 physically associates with PKC-zeta, which is known to inhibit GSK3beta kinase activity by promoting its phosphorylation. Thus, inhibitory phosphorylation of GSK3beta by LKB1 and/or AKT may be a cardinal event leading to constitutive activation of Wnt and beta-catenin signaling (XREF_FIG).
65. TARDBP (TAR DNA-binding protein 43) represses the expression of GSK3B by post transcriptional regulation.
  Evidence (PMC7642658; Homo sapiens, MHCC97-L cell): Importantly, we found that TDP-43 protein could interact with GSK3β mRNA and regulate the level of GSK3β protein translation. Taken together, our findings suggest that TDP-43 may activate the Wnt/β-catenin pathway by targeting the inhibition of GSK3β protein translation TDP-43 activates Wnt/β-catenin pathway probably by inhibiting the GSK3β protein translation. A. Interaction between TDP-43 protein and GSK3β mRNA was analyzed using RIP assay.
66. EPM2A (Laforin) acts, with unknown effect, on GSK3B by dephosphorylation at Ser9 (SGRPRTTsFAESCKP).
  Evidence (PMID 16959610; Mus musculus): Epm2a-encoded laforin is a phosphatase for GSK-3beta and an important repressor in the Wnt signaling pathway  only GSK-3β phosphorylation on Ser9 was affected by overexpression of laforin Although GSK-3β is inactivated by phosphorylation at the Ser9 position, it is unclear if the inactivated enzyme can be reactivated by dephosphorylation.